# BUD23-TRM112 methyltransferase complex
Organism: Homo sapiens
Complex Portal accession: CPX-2871
Also called: WBSCR22-TRM112 methyltransferase complex
Assembly: Heterodimer

S-adenosylmethionine-dependent methyltransferase which plays a role in the synthesis of the small ribosomal subunit by catalyzing the N7-methylation of a specific guanosine residue (G1639) of 18S rRNA at the 20S pre-rRNA stage.

Properties: TRMT112 binding stabilises its partner methyltransferase while also enhancing substrate binding.

Gene Ontology: S-adenosylmethionine-dependent methyltransferase activity (GO:0008757); tRNA methyltransferase complex (GO:0043527); rRNA (guanine-N7-)-methyltransferase activity (GO:0070043); S-adenosyl-L-methionine binding (GO:1904047); preribosome binding (GO:1990275); nucleus (GO:0005634); rRNA (guanine-N7)-methylation (GO:0070476)

Components:
1. S-adenosyl-L-methionine zwitterion (CHEBI:59789), 1 copy
2. BUD23 (18S rRNA (guanine-N(7))-methyltransferase, UniProt O43709), 1 copy
3. TRMT112 (Multifunctional methyltransferase subunit TRM112-like protein, UniProt Q9UI30), 1 copy

EC: 2.1.1
Rhea reactions: RHEA:54584
Reactome: R-HSA-6790980
Evidence: physical interaction evidence used in manual assertion (ECO:0000353); intact:EBI-25635754
References: PMID 26214185, PMID 25851604, PMID 34948388